Events in order:
1. Molecular initiating event: Increase, Reactive oxygen species [cellular level]
2. Key event: Increase, Protein oxidation [molecular level]
3. Key event: Increase, Abnormal osmoregulation [tissue level]
4. Key event: Increase, Body fluid overload [tissue level]
5. Adverse outcome: Increase, Mortality [individual level]

Causal links:
- Increase, Reactive oxygen species leads to Increase, Protein oxidation (adjacent)
- Increase, Protein oxidation leads to Increase, Abnormal osmoregulation (adjacent)
- Increase, Abnormal osmoregulation leads to Increase, Body fluid overload (adjacent)
- Increase, Body fluid overload leads to Increase, Mortality (adjacent)

Prototypical stressors: Ultraviolet B radiation

Taxa (evidence): Daphnia magna
Life stages: All life stages
Sex: Unspecific

Name: Excessive reactive oxygen species production leading to mortality (1)
Adverse outcome pathway 327, AOP-Wiki. Short name: Excessive ROS leading to mortality (1)

Regulatory relevance (Increase, Mortality):
The Adverse Outcome is highly significant from a regulatory point of view. It is employed as regulatory endpoint in most studies assessing the toxicity of stressors.